MNXR206197: reaction in the MetaNetX namespace

Reaction: PC(18:1(9Z)e/2:0) (MNXM1370805) [side 1] = PC(18:1(9Z)e/2:0) (MNXM1370805) [side 2]
Mass and charge balanced. Transport between compartments.

The same reaction in each source database:
- VMH PAFt1: 1-alkyl 2-acteylglycerol 3-phosphocholine [extracellular] => 1-alkyl 2-acteylglycerol 3-phosphocholine [cytosol]
